LTBP3 (Homo sapiens): relations recorded in Comparative Toxicogenomics Database
This database curates links between chemicals and genes. Its gene-to-gene pairs are inferred by rule, often only because both genes are linked to the same chemical, so the cited papers may not show a direct effect.

LTBP3 has its expression controlled by INS [PMID 28628672]; NOG [PMID 27188386].
LTBP3 is affected by 2-methylcholine [PMID 21179406]; 3-isobutyl-1-methyl-7H-xanthine [PMID 28628672]; Delta(9)-tetrahydrocannabinol [PMID 29691375]; Selenium [PMID 19244175]; aflatoxin B1 [PMID 27153756]; all-trans-retinoic acid [PMID 23724009]; benzo[a]pyrene [PMID 27901495]; bisphenol A [PMID 31601247, 33670352, 34947998]; bisphenol F [PMID 28628672]; butanal [PMID 26079696]; cadmium atom [PMID 29741670, 37325564]; calcitriol [PMID 26485663]; dexamethasone [PMID 28628672]; dorsomorphin [PMID 27188386]; doxorubicin [PMID 29803840]; indometacin [PMID 28628672]; lead(0) [PMID 28903495]; sunitinib [PMID 31533062]; testosterone enanthate [PMID 17440010]; valproic acid [PMID 29154799]; vorinostat [PMID 26272509, 27188386].